Organism: Pseudomonas fluorescens (strain Pf0-1)

Sub-pathway: L-arginine from L-ornithine and carbamoyl phosphate
Step 2 of 3: Argininosuccinate synthase, gene argG (Pfl01_4517), UniProt Q3K7K0, EC 6.3.4.5
  L-citrulline + L-aspartate + ATP = 2-(N(omega)-L-arginino)succinate + AMP + diphosphate + H(+) [RHEA:10932]
  Location: Cytoplasm
  Evidence for the pathway: by sequence model
Step 3 of 3: Argininosuccinate lyase 1, gene argH1 (Pfl01_2852), UniProt Q3KCB2, EC 4.3.2.1
  2-(N(omega)-L-arginino)succinate = fumarate + L-arginine [RHEA:24020]
  Location: Cytoplasm
  Evidence for the pathway: by sequence model
Step 3 of 3: Argininosuccinate lyase 2, gene argH2 (Pfl01_5489), UniProt Q3K4S8, EC 4.3.2.1
  2-(N(omega)-L-arginino)succinate = fumarate + L-arginine [RHEA:24020]
  Location: Cytoplasm
  Evidence for the pathway: by sequence model

Sub-pathway: L-ornithine and N-acetyl-L-glutamate from L-glutamate and N(2)-acetyl-L-ornithine (cyclic)
Step 1 of 1: Arginine biosynthesis bifunctional protein ArgJ, gene argJ (Pfl01_4427), UniProt Q3K7U0, EC 2.3.1.35, 2.3.1.1
  N(2)-acetyl-L-ornithine + L-glutamate = N-acetyl-L-glutamate + L-ornithine [RHEA:15349]
  L-glutamate + acetyl-CoA = N-acetyl-L-glutamate + CoA + H(+) [RHEA:24292]
  Location: Cytoplasm
  Function: Catalyzes two activities which are involved in the cyclic version of arginine biosynthesis: the synthesis of N-acetylglutamate from glutamate and acetyl-CoA as the acetyl donor, and of ornithine by transacetylation between N(2)-acetylornithine and glutamate.
  Evidence for the pathway: by sequence model

Sub-pathway: N(2)-acetyl-L-ornithine from L-glutamate
Step 1 of 4: Amino-acid acetyltransferase, gene argA (Pfl01_5419), UniProt Q3K4Z8, EC 2.3.1.1
  L-glutamate + acetyl-CoA = N-acetyl-L-glutamate + CoA + H(+) [RHEA:24292]
  Location: Cytoplasm
  Evidence for the pathway: by sequence model
Step 1 of 4: Arginine biosynthesis bifunctional protein ArgJ, gene argJ (Pfl01_4427), UniProt Q3K7U0, EC 2.3.1.35, 2.3.1.1
  N(2)-acetyl-L-ornithine + L-glutamate = N-acetyl-L-glutamate + L-ornithine [RHEA:15349]
  L-glutamate + acetyl-CoA = N-acetyl-L-glutamate + CoA + H(+) [RHEA:24292]
  Location: Cytoplasm
  Function: Catalyzes two activities which are involved in the cyclic version of arginine biosynthesis: the synthesis of N-acetylglutamate from glutamate and acetyl-CoA as the acetyl donor, and of ornithine by transacetylation between N(2)-acetylornithine and glutamate.
  Evidence for the pathway: by sequence model
Step 2 of 4: Acetylglutamate kinase, gene argB (Pfl01_5543), UniProt Q3K4M4, EC 2.7.2.8
  N-acetyl-L-glutamate + ATP = N-acetyl-L-glutamyl 5-phosphate + ADP [RHEA:14629]
  Location: Cytoplasm
  Evidence for the pathway: by sequence model
Step 3 of 4: N-acetyl-gamma-glutamyl-phosphate reductase, gene argC (Pfl01_5102), UniProt Q3K5W5, EC 1.2.1.38
  N-acetyl-L-glutamate 5-semialdehyde + phosphate + NADP(+) = N-acetyl-L-glutamyl 5-phosphate + NADPH + H(+) [RHEA:21588]
  Location: Cytoplasm
  Function: Catalyzes the NADPH-dependent reduction of N-acetyl-5-glutamyl phosphate to yield N-acetyl-L-glutamate 5-semialdehyde.
  Evidence for the pathway: by sequence model

Pathway: L-arginine biosynthesis (amino-acid biosynthesis) in Pseudomonas fluorescens (strain Pf0-1).
